Pathway: tRNA modification
Organism: Psychromonas ingrahamii (strain DSM 17664 / CCUG 51855 / 37)

Class: tRNA modification

Member: tRNA-cytidine(32) 2-sulfurtransferase, gene ttcA (Ping_2198), UniProt A1SWS4, EC 2.8.1.-
  cytidine(32) in tRNA + S-sulfanyl-L-cysteinyl-[cysteine desulfurase] + AH2 + ATP => 2-thiocytidine(32) in tRNA + L-cysteinyl-[cysteine desulfurase] + A + AMP + diphosphate + H(+) [RHEA:57048]
  Cofactors: Mg(2+), [4Fe-4S] cluster
  Location: Cytoplasm
  Evidence for the pathway: by sequence model
